Possible Homo sapiens genes, matched automatically to the figure's text: MTOR, RAF1, RAC1, BCR, SYK, CD19, PTEN, BAD, MYB

Caption: PI3K-AKT signaling pathway. The red rectangle represents the targets related to the core component-target-pathway network.
Paper: Network pharmacology integrated molecular docking reveals the bioactive components and potential targets of Morinda officinalis–Lycium barbarum coupled-herbs against oligoasthenozoospermia. Xue Bai, et al. Sci Rep. 2021;11:2220. PMC7838196, Figure 8
Pathway figure: PI3K-AKT signaling pathway
